Left side:
- a beta-D-galactosyl-(1->3)-N-acetyl-beta-D-galactosaminyl derivative [β-D-galactosyl-(1→3)-N-acetyl-β-D-galactosaminide]: CHEBI:136588; formula C14H24NO11R, charge 0; SMILES *O[C@@H]1O[C@H](CO)[C@H](O)[C@H](O[C@@H]2O[C@H](CO)[C@H](O)[C@H](O)[C@H]2O)[C@H]1NC(C)=O
- GDP-beta-L-fucose [GDP-β-L-fucose(2−)]: CHEBI:57273; formula C16H23N5O15P2, charge -2; SMILES C[C@@H]1O[C@H](OP(=O)([O-])OP(=O)([O-])OC[C@H]2O[C@@H](n3cnc4c(=O)[nH]c(N)nc43)[C@H](O)[C@@H]2O)[C@@H](O)[C@H](O)[C@@H]1O
Right side:
- an alpha-L-Fuc-(1->2)-beta-D-Gal-(1->3)-beta-D-GalNAc derivative [α-L-Fuc-(1→2)-β-D-Gal-(1→3)-β-D-GalNAc]: CHEBI:233970; formula C20H34NO15R, charge 0; SMILES *O[C@@H]1O[C@H](CO)[C@H](O)[C@H](O[C@@H]2O[C@H](CO)[C@H](O)[C@H](O)[C@H]2O[C@@H]2O[C@@H](C)[C@@H](O)[C@@H](O)[C@@H]2O)[C@H]1NC(C)=O
- GDP [GDP(3−)]: CHEBI:58189; formula C10H12N5O11P2, charge -3; SMILES Nc1nc2c(ncn2[C@@H]2O[C@H](COP(=O)([O-])OP(=O)([O-])[O-])[C@@H](O)[C@H]2O)c(=O)[nH]1
- H(+) [hydron]: CHEBI:15378; formula H, charge 1; SMILES [H+]
Reaction SMILES (left to right): *O[C@@H]1O[C@H](CO)[C@H](O)[C@H](O[C@@H]2O[C@H](CO)[C@H](O)[C@H](O)[C@H]2O)[C@H]1NC(C)=O.C[C@@H]1O[C@H](OP(=O)([O-])OP(=O)([O-])OC[C@H]2O[C@@H](N3/C=N\C4=C3N=C(N)NC4=O)[C@H](O)[C@@H]2O)[C@@H](O)[C@H](O)[C@@H]1O>>*O[C@@H]1O[C@H](CO)[C@H](O)[C@H](O[C@@H]2O[C@H](CO)[C@H](O)[C@H](O)[C@H]2O[C@@H]2O[C@@H](C)[C@@H](O)[C@@H](O)[C@@H]2O)[C@H]1NC(C)=O.NC1=NC2=C(N=CN2[C@@H]2O[C@H](COP(=O)([O-])OP(=O)([O-])[O-])[C@@H](O)[C@H]2O)C(=O)N1.[H+]
Status: approved, chemically balanced.

These participants make up RHEA:84747: a beta-D-galactosyl-(1->3)-N-acetyl-beta-D-galactosaminyl derivative + GDP-beta-L-fucose = an alpha-L-Fuc-(1->2)-beta-D-Gal-(1->3)-beta-D-GalNAc derivative + GDP + H(+)
Cross-references: MetaCyc RXN-18238
Comment: Citation (not indexed by PubMed): DOI: 10.1021/acscatal.6b02755 J Ye, X Liu, P Peng, W Yi, X Chen, F Wang, H Cao (2016) Diversity-oriented enzymatic modular assembly of ABO histo-blood group antigens. ACS Catalysis, 6, 12, 8140-8144
